olomoucine
Rattus norvegicus, Comparative Toxicogenomics Database, MeSH C090046

Olomoucine results in decreased activity of protein:
- Cdk2 (PMID 12387751)

Effects on cell and tissue processes:
- olomoucine inhibits the reaction [Oxidopamine results in increased apoptotic DNA fragmentation], in PC12 Cells (PMID 9694399)
- olomoucine inhibits the reaction [Oxidopamine results in increased apoptotic process], in PC12 Cells (PMID 9694399)
